MNXR201724: reaction in the MetaNetX namespace

Reaction: PMF (MNXM01) [side 1] + Li(+) (MNXM2690) [side 2] = PMF (MNXM01) [side 2] + Li(+) (MNXM2690) [side 1]
Mass and charge balanced. Transport between compartments.
Compounds:
- PMF (MNXM01; mnx:PMF), H, charge 1, SMILES [H+]
- Li(+) (MNXM2690; chebi:49713), Li, charge 1, SMILES [Li+]

The same reaction in each source database:
- Rhea 72407: Li(+)(out) + H(+)(in) = Li(+)(in) + H(+)(out)
